EC 5.2.1.2: maleylacetoacetate isomerase (BRENDA)
Reaction: 4-Maleylacetoacetate = 4-Fumarylacetoacetate
Class: Isomerases > cis-trans-Isomerases > cis-trans Isomerases (only sub-subclass identified to date)
Synonyms: More, Isomerase, maleylacetoacetate, Maleylacetoacetic isomerase, Maleylacetone isomerase, Maleylacetone cis-trans-isomerase, MAAI, MAc-tI, GSTZ1-1, glutathione S-transferase Zeta 1-1, glutathione transferase zeta, glutathione S-transferase zeta/maleylacetoacetate isomerase, GSTzeta/MAAI, maleylacetoacetate isomerase, glutathione S-transferase zeta-class 1, AtGSTZ1, AtMAAI, glutathione transferase zeta 1/maleylacetoacetate isomerase, GSTz1/MAAI, Gstz1
BRENDA pathways: 3-phenylpropionate degradation; tyrosine metabolism
KEGG pathways: Microbial metabolism in diverse environments; Tyrosine metabolism
MetaCyc pathways: 5-nitroanthranilate degradation; L-tyrosine degradation I; gentisate degradation I

Protein:
- Vibrio sp., Corynebacterium sp., Moraxella sp., Nocardia globerula, Nocardia globerula CL1, Pseudomonas alcaligenes, Rhodococcus rhodnii, Tetrahymena pyriformis, Tetrahymena pyriformis W, Pseudomonas sp., Mammalia, Homo sapiens, Mus musculus [Seltzer 1972, Hagedorn 1985, Lin 1981, Seltzer 1979, Morrison 1976, Seltzer 1973, Whitlow 1972, Lack 1961, Seltzer 1988, Angaw-Duguma 1992, Seltzer 1989, Lee 1989, Board 2003, Lim 2004, Qiang 2006, Theodoratos 2009, Shroads 2012]
- strain 01; Vibrio sp., Vibrio sp. 1 [Feliu 1984]
- GSTZ1 (O43708); Homo sapiens [Fernandez-Canon 1998, Polekhina 2001, Boone 2014, Zolfaghari 2017]
- GSTZ1 (O43708) (bifunctional enzyme, catalyzes reactions of EC 5.2.1.2 and glutathione-conjugating activity, EC 2.5.1.18); Homo sapiens [Shroads 2015]
- GSTZ1 (Q9ZVQ3); Arabidopsis thaliana [Dixon 2006]
- maiA (O43123); Aspergillus nidulans [Fernandez-Canon 1998]

Reaction and mechanism:
- 4-Maleylacetoacetate = 4-fumarylacetoacetate (ordered sequence of binding: maleylacetone first followed by glutathione); Vibrio sp. [Morrison 1976]
- 4-Maleylacetoacetate = 4-fumarylacetoacetate (tyrosine degradation leads to the formation of homogentisate, maleylacetoacetate isomerase, homogentisate dioxygenase and fumarylacetoacetate hydrolase are expressed in Arabidopsis thaliana to generate fumarate and acetoacetate); Arabidopsis thaliana [Dixon 2006]
- 4-Maleylacetoacetate = 4-fumarylacetoacetate mechanism, preferred binding order is maleylacetone followed by glutathione; Vibrio sp. [Seltzer 1979]

Natural substrates and products:
- GSTzeta/MAAI is induced during the differentiation of 3T3-L1 fibroblasts into adipocytes. This process requires expression of C/EBPalpha as well as PPARgamma; Mus musculus [Qiang 2006]
- enzyme deficiency would presumably cause tyrosinemia that would be characterized by the absence of succinylacetone; Homo sapiens [Fernandez-Canon 1998]
- key enzyme in the metabolic degradation of phenylalanine and tyrosine; Homo sapiens [Polekhina 2001]
- the enzyme catalyzes the penultimate step in catabolic pathways for phenylalanine and tyrosine. BABL/c GSTZ1/MAAI-deficient mice show a number of significant abnormalities including altered organ sizes, an abnormal pattern of circulating leukocytes, and the consitutive induction of hepatic alpha, mu and pi class glutathione transferases; Mus musculus [Lim 2004]
- the enzyme plays an important role in the metabolism of tyrosine; Homo sapiens [Board 2003]
- 4-maleylacetoacetate -> 4-fumarylacetoacetate; Mus musculus [Theodoratos 2009]
- Maleylacetoacetate -> ? (enzymatic isomerization of cis,cis-muconaldehydic acid to trans,trans-muconaldehydic acid followed by the oxidation is suggested to be the path to trans,trans-muconate); Vibrio sp. [Seltzer 1988]
- Maleylacetoacetate -> ? (enzyme of the phenylacetate pathway); Aspergillus nidulans [Fernandez-Canon 1998]
- Maleylacetoacetate -> ? (enzyme of the tyrosine-catabolism); Tetrahymena pyriformis, Tetrahymena pyriformis W [Whitlow 1972]
- Maleylacetoacetate -> ? (human maleylacetoacetate isomerase deficiency presumably causes tyrosinemia that can be characterized by the absence of succinylacetone); Homo sapiens [Fernandez-Canon 1998]
- Maleylacetoacetate -> ? (one of the enzymes responsible for the oxidative metabolism of aromatic amino acids); Vibrio sp. [Seltzer 1989]

Substrates and products:
- the bifunctional enzyme dehalogenates dichloroacetate to glyoxalate via its zeta-1 family glutathione transferase activity. Dichloroacetate is relevant to environmental science and allopathic medicine. The sensitivity to the inhibitor varies between enzyme haplotypes. Three nonsynonymous single-nucleotide polymorphisms of GSTz1/MAAI show different activity toward dichloroacetate and certain other xenobiotic haloacids; Homo sapiens [Shroads 2012]
- (+/-)-2-bromo-3-(4-nitrophenyl)propionic acid + glutathione -> 2-(glutathion-S-yl)-3-(4-nitrophenyl)propanoic acid; Vibrio sp. [Morrison 1976]
- (+/-)-2-bromo-3-(4-nitrophenyl)propionic acid + glutathione -> 2-(glutathion-S-yl)-3-(4-nitrophenyl)propanoic acid (it is proposed that the charged side chain of Arg-175 forms a salt bridge with the carboxylate of the alpha-halo acid substrates); Homo sapiens [Board 2003]
- 4-maleylacetoacetate -> 4-fumarylacetoacetate; Homo sapiens, Arabidopsis thaliana [Board 2003, Polekhina 2001, Dixon 2006]
- 6-Oxo-2(E),4(Z)-heptanedienoic acid -> 6-Oxo-2(Z),4(E)-heptanedienoic acid; Vibrio sp. [Seltzer 1989]
- 6-Oxo-2(E),4(Z)-heptanedienoic acid -> 6-Oxo-2(Z),4(E)-heptanedienoic acid (cis-trans double isomerization); Vibrio sp., Vibrio sp. 1 [Feliu 1984]
- 6-Oxo-2(E),4(Z)-heptanedienoic acid -> 6-Oxo-2(Z),4(E)-heptanedienoic acid (r, reverse reaction is catalyzed in presence of GSH); Vibrio sp., Vibrio sp. 1 [Feliu 1984]
- chlorofluoroacetic acid + ? -> glyoxylate + ? (activity assay); Mus musculus [Theodoratos 2009]
- cis-beta-Acetylacrylate -> trans-beta-Acetylacrylate; Vibrio sp. [Seltzer 1989, Lee 1989]
- Maleylacetoacetate + GSH; products: Fumarylacetoacetate + GSSG; Vibrio sp. [Lin 1981, Seltzer 1979]
- Maleylacetoacetate -> Fumarylacetoacetate; Corynebacterium sp., Nocardia globerula, Rhodococcus rhodnii, Nocardia globerula CL1, Vibrio sp., Pseudomonas sp. [Hagedorn 1985, Morrison 1976, Lack 1961, Seltzer 1988, Angaw-Duguma 1992, Seltzer 1989, Lee 1989]
- Maleylacetoacetate -> Fumarylacetoacetate (+ GSH; product: + GSSG); Vibrio sp. [Seltzer 1972, Seltzer 1973]
- maleylacetone -> ?; Vibrio sp. [Seltzer 1989, Lee 1989]
- Maleylpyruvate -> Fumarylpyruvate; Arabidopsis thaliana [Dixon 2006]
- Maleylpyruvate -> Fumarylpyruvate (about 20fold higher activity than with maleylacetoacetate); Pseudomonas sp. [Lack 1961]
- Monomethyl 2(Z),4(E)-muconate -> Monomethyl 2(E),4(E)-muconate (+ GSH); Vibrio sp. [Seltzer 1988]
- Monomethyl 5-oxo-1(E),3(Z)-hexadien-1-ylphosphonate monoanion -> Monomethyl 5-oxo-1(Z),3(E)-hexadien-1-ylphosphonate monoanion (cis-trans double isomerization); Vibrio sp. [Angaw-Duguma 1992]

Activators (+):
- GSH (glutathione-independent); Nocardia globerula [Hagedorn 1985]
- GSH (other thiols are inactive); Vibrio sp. [Seltzer 1989]
- GSH (required as coenzyme); Vibrio sp. [Seltzer 1972, Seltzer 1973, Seltzer 1988, Angaw-Duguma 1992, Seltzer 1989]
- GSH (the enzyme binds glutathione through the backbone of the tripeptide); Vibrio sp. [Morrison 1976]
- GSH required as coenzyme; Vibrio sp. [Lin 1981, Seltzer 1979]

Inhibitors (-):
- (3Z)-1,3-butadiene-1,1,2,4-tetrol (competitive inhibitor identified by rational design, calculated to be no substrate and not inhibitory to CYP450 and nontoxic in AMES test); Homo sapiens [Zolfaghari 2017]
- (Z)-3-[4-hydroxy-1-(hydroxymethyl)cyclohexyl]-2-propene-1,2-diol (competitive inhibitor identified by rational design, calculated to be no substrate and not inhibitory to CYP450 and nontoxic in AMES test); Homo sapiens [Zolfaghari 2017]
- Dichloroacetate (the sensitivity to the inhibitor varies between enzyme haplotypes. Three nonsynonymous single-nucleotide polymorphisms of GSTz1/MAAI show different activity toward dichloroacetate and certain other xenobiotic haloacids); Homo sapiens [Shroads 2012]
- Dichloroacetic acid (DCA); Mus musculus [Theodoratos 2009]
- GSSG; Vibrio sp. [Morrison 1976, Seltzer 1989]
- iodoacetate; Vibrio sp. [Seltzer 1973]
- maleylacetone (inhibits isomerization of 6-oxo-2(E),4(Z)-heptanedienoic acid into 6-oxo-2(Z),4(E)-heptanedienoic acid, and the reverse reaction); Vibrio sp. [Feliu 1984]
- N-Hexylmaleamic acid (noncompetitive towards GSH and maleylacetone); Vibrio sp. [Seltzer 1989]
- NaBH4 (inhibition in absence of substrate, increases activity in presence of substrate and GSH); Vibrio sp. [Seltzer 1973]
- NEM; Vibrio sp. [Seltzer 1973, Seltzer 1989]
- NEM biphasic kinetics; Vibrio sp. [Lin 1981]
- S-Glutathioyl-N-hexylmaleamate (competitive towards GSH, uncompetitive towards maleylacetone); Vibrio sp. [Seltzer 1989]
- S-Methylglutathione; Vibrio sp. [Morrison 1976, Seltzer 1989]

KM:
- 0.023 mM for (+/-)-2-bromo-3-(4-nitrophenyl)propionic acid (pH 7.6, 25°C, mutant enzyme R175A); Homo sapiens [Board 2003]
- 0.027 mM for (+/-)-2-bromo-3-(4-nitrophenyl)propionic acid (pH 7.6, 25°C, mutant enzyme R175K); Homo sapiens [Board 2003]
- 0.029 mM for (+/-)-2-bromo-3-(4-nitrophenyl)propionic acid (pH 7.6, 25°C, enzyme hGSTZ1d-1d); Homo sapiens [Board 2003]
- 0.044 mM for (+/-)-2-bromo-3-(4-nitrophenyl)propionic acid (pH 7.6, 25°C, enzyme hGSTZ1c-1c); Homo sapiens [Board 2003]
- 0.068 mM for 4-Maleylacetoacetate (pH 7.6, 25°C, mutant enzyme C165A); Homo sapiens [Board 2003]
- 0.096 mM for (+/-)-2-bromo-3-(4-nitrophenyl)propionic acid (pH 7.6, 25°C, enzyme hGSTZ1b-1b); Homo sapiens [Board 2003]
- 0.128 mM for (+/-)-2-bromo-3-(4-nitrophenyl)propionic acid (pH 7.6, 25°C, enzyme hGSTZ1a-1a); Homo sapiens [Board 2003]
- 0.14 mM for GSH; Vibrio sp. [Morrison 1976]
- 0.223 mM for 4-Maleylacetoacetate (pH 7.6, 25°C, mutant enzyme R175K); Homo sapiens [Board 2003]
- 0.319 mM for (+/-)-2-bromo-3-(4-nitrophenyl)propionic acid (pH 7.6, 25°C, mutant enzyme S15A); Homo sapiens [Board 2003]
- 0.368 mM for 4-Maleylacetoacetate (pH 7.6, 25°C, wild-type enzyme); Homo sapiens [Board 2003]
- 0.417 mM for (+/-)-2-bromo-3-(4-nitrophenyl)propionic acid (pH 7.6, 25°C, mutant enzyme C16A); Homo sapiens [Board 2003]
- 0.5 mM for 4-Maleylacetoacetate (in the presence of 1.2 mM glutathione); Arabidopsis thaliana [Dixon 2006]
- 0.64 mM for 4-Maleylacetoacetate (pH 7.6, 25°C, mutant enzyme S15A); Homo sapiens [Board 2003]
- 0.8 mM for maleylacetone; Vibrio sp. [Seltzer 1989, Lee 1989]
- 1.9 mM for 6-Oxo-2(E),4(Z)-heptanedienoic acid; Vibrio sp. [Feliu 1984, Seltzer 1989]
- 2.9 mM for trans-beta-Acetylacrylate; Vibrio sp. [Seltzer 1989]
- 3 mM for cis-beta-Acetylacrylate; Vibrio sp. [Seltzer 1989]
- 3.2 mM for 6-Oxo-2(Z),4(E)-heptanedienoic acid; Vibrio sp. [Seltzer 1989]

kcat:
- 0.19 s-1 for (+/-)-2-bromo-3-(4-nitrophenyl)propionic acid (pH 7.6, 25°C, mutant enzyme R175A); Homo sapiens [Board 2003]
- 0.55 s-1 for (+/-)-2-bromo-3-(4-nitrophenyl)propionic acid (pH 7.6, 25°C, enzyme hGSTZ1d-1d); Homo sapiens [Board 2003]
- 0.59 s-1 for (+/-)-2-bromo-3-(4-nitrophenyl)propionic acid (pH 7.6, 25°C, enzyme hGSTZ1c-1c); Homo sapiens [Board 2003]
- 0.61 s-1 for (+/-)-2-bromo-3-(4-nitrophenyl)propionic acid (pH 7.6, 25°C, mutant enzyme R175K); Homo sapiens [Board 2003]
- 0.82 s-1 for (+/-)-2-bromo-3-(4-nitrophenyl)propionic acid (pH 7.6, 25°C, enzyme hGSTZ1b-1b); Homo sapiens [Board 2003]
- 1 s-1 for (+/-)-2-bromo-3-(4-nitrophenyl)propionic acid (pH 7.6, 25°C, mutant enzyme S15A); Homo sapiens [Board 2003]
- 1.3 s-1 for (+/-)-2-bromo-3-(4-nitrophenyl)propionic acid (pH 7.6, 25°C, enzyme hGSTZ1a-1a); Homo sapiens [Board 2003]
- 141 s-1 for 4-Maleylacetoacetate (pH 7.6, 25°C, mutant enzyme C165A); Homo sapiens [Board 2003]
- 149 s-1 for 4-Maleylacetoacetate (pH 7.6, 25°C, mutant enzyme R175A); Homo sapiens [Board 2003]
- 2.1 s-1 for 4-Maleylacetoacetate (pH 7.6, 25°C, mutant enzyme S15A); Homo sapiens [Board 2003]
- 2.55 s-1 for (+/-)-2-bromo-3-(4-nitrophenyl)propionic acid (pH 7.6, 25°C, mutant enzyme C16A); Homo sapiens [Board 2003]
- 368 s-1 for 4-Maleylacetoacetate (pH 7.6, 25°C, mutant enzyme R175K); Homo sapiens [Board 2003]
- 464 s-1 for 4-Maleylacetoacetate (pH 7.6, 25°C, wild-type enzyme); Homo sapiens [Board 2003]
- 6.08 s-1 for (+/-)-2-bromo-3-(4-nitrophenyl)propionic acid (pH 7.6, 25°C, enzyme hGSTZ1b-1b); Homo sapiens [Board 2003]
- 6.08 s-1 for (+/-)-2-bromo-3-(4-nitrophenyl)propionic acid (pH 7.6, 25°C, enzyme hGSTZ1c-1c); Homo sapiens [Board 2003]
- 6.08 s-1 for (+/-)-2-bromo-3-(4-nitrophenyl)propionic acid (pH 7.6, 25°C, mutant enzyme R175K); Homo sapiens [Board 2003]
- 72.6 s-1 for 4-Maleylacetoacetate (pH 7.6, 25°C, mutant enzyme S15A); Homo sapiens [Board 2003]

Specific activity:
- spectrophotometric assay with (+/-)-2-bromo-3-(4-nitrophenyl)propionic acid; Homo sapiens [Board 2003]

Function:
- malfunction (human polymorphisms in the glutathione transferase zeta 1/maleylacetoacetate isomerase gene influence the toxicokinetics of dichloroacetate, GSTz1/MAAI haplotype significantly affects the kinetics and biotransformation of dichloroacetate. GSTz1/MAAI variants associated with the slowest rates of dichlorocacetate metabolism induce structural changes in the enzyme homodimer, predicting protein instability or abnormal protein-protein interactions. Enzyme inhibition also results in the accumulation of the potentially hepatotoxic tyrosine intermediates maleylacetoacetate and maleylacetone and of delta-aminolevulinate); Homo sapiens [Shroads 2012]
- metabolism (catalyses a significant step in the catabolism of phenylalanine and tyrosine); Mus musculus [Theodoratos 2009]
- metabolism (the bifunctional enzyme glutathione transferase zeta/maleylacetoacetate isomerase is the penultimate enzyme in the phenylalanine/tyrosine catabolic pathway); Homo sapiens [Shroads 2012]

Localisation:
- cytosol; Homo sapiens [Shroads 2012, Boone 2014]
- mitochondrion; Homo sapiens [Boone 2014]

Source tissue:
- culture condition:L-tyrosine-grown cell; Nocardia globerula [Hagedorn 1985]
- fibroblast (GSTzeta/MAAI is induced during the differentiation of 3T3-L1 fibroblasts into adipocytes. This process requires expression of C/EBPalpha as well as PPARgamma); Mus musculus [Qiang 2006]
- liver; Mammalia, Mus musculus [Seltzer 1989, Theodoratos 2009]

Variants:
- C16A (the ratio of turnover number to KM-value for (+/-)-2-bromo-3-(4-nitrophenyl)propionic acid is 2.1fold decreased compared to the wild-type enzyme, the ratio of turnover number to KM-value for 4-maleylacetoacetate is 1.6fold increased compared to wild-type enzyme); Homo sapiens [Board 2003]
- R175A (the ratio of turnover number to KM-value for (+/-)-2-bromo-3-(4-nitrophenyl)propionic acid is 1.5fold decreased compared to the wild-type enzyme, the ratio of turnover number to KM-value for 4-maleylacetoacetate is 6.8fold decreased compared to wild-type enzyme); Homo sapiens [Board 2003]
- R175K (the ratio of turnover number to KM-value for (+/-)-2-bromo-3-(4-nitrophenyl)propionic acid is 1.8fold increased compared to the wild-type enzyme, the ratio of turnover number to KM-value for 4-maleylacetoacetate is 1.3fold increased compared to wild-type enzyme); Homo sapiens [Board 2003]
- S14A (mutant enzyme shows no activity with {(+/-)-2-bromo-3-(4-nitrophenyl)propionic acid} or 4-maleylacetoacetate); Homo sapiens [Board 2003]
- S15A (the ratio of turnover number to KM-value for (+/-)-2-bromo-3-(4-nitrophenyl)propionic acid is 2.3fold decreased compared to the wild-type enzyme, the ratio of turnover number to KM-value for 4-maleylacetoacetate is 11.8fold decreased compared to wild-type enzyme); Homo sapiens [Board 2003]

Subunits:
- x * 16000, SDS-PAGE after heating the enzyme at 100°C for 10 min in a standard aqueous medium containing 1% SDS and 8M urea; Vibrio sp. [Seltzer 1989]
- x * 35000, SDS-PAGE; Vibrio sp. [Seltzer 1989]
- dimer (50000, gel filtration); Arabidopsis thaliana [Dixon 2006]
- monomer (1 * 33500, SDS-PAGE); Vibrio sp. [Seltzer 1973]
- x * 16000, SDS-PAGE; Vibrio sp. [Lin 1981]

Molecular weight:
- 16000 Da (x * 16000, SDS-PAGE after heating the enzyme at 100°C for 10 min in a standard aqueous medium containing 1% SDS and 8M urea); Vibrio sp. [Seltzer 1989]
- 16000 x * 16000, SDS-PAGE; Vibrio sp. [Lin 1981]
- 31000 Da (SDS-PAGE); Arabidopsis thaliana [Dixon 2006]
- 33500 Da (1 * 33500, SDS-PAGE); Vibrio sp. [Seltzer 1973]
- 35000 Da (gel filtration); Vibrio sp. [Seltzer 1989]
- 35000 gel filtration; Vibrio sp. [Lin 1981]
- 36000 Da (gel filtration); Vibrio sp. [Seltzer 1973]
- 50000 Da (dimer, gel filtration); Arabidopsis thaliana [Dixon 2006]

pH optimum:
- 10.5-11 (reaction with (+/-)-2-bromo-3-(4-nitrophenyl)propionic acid and glutathione); Homo sapiens [Board 2003]
- 7.2-8; Pseudomonas sp. [Lack 1961]

pH range:
- 6-9 (pH 6.0: about 60% of maximal activity, pH 7.2-8.0: maximal activity); Pseudomonas sp. [Lack 1961]

Stability:
- 10-15 mM mercaptoethanol stabilizes; Vibrio sp. [Seltzer 1972]

Crystal structure:
- hanging drop vapor diffusion method, 1.9 A resolution; Homo sapiens [Polekhina 2001]
- to 3.1 A resolution, space group P1, with unit-cell parameters a = 42.0, b= 49.6, c = 54.6 A, alpha = 82.9°, beta = 69.9°, gamma = 73.4°; Homo sapiens [Boone 2014]

Cloning:
- expression in Escherichia coli; Homo sapiens, Aspergillus nidulans [Fernandez-Canon 1998]
- expression in Escherichia coli, his-tagged protein is mainly insoluble; Arabidopsis thaliana [Dixon 2006]
- gene GSTz1/MAAI is located on chromosome 14q24.3, genotyping, overview; Homo sapiens [Shroads 2012]

Purification:
- of the recombinant protein; Arabidopsis thaliana [Dixon 2006]

Application:
- knowledge of the GSTz1/MAAI haplotype can be used prospectively to identify individuals at potential risk of dichloroacetates adverse side effects from environmental or clinical exposure or who may exhibit aberrant amino acid metabolism in response to dietary protein; Homo sapiens [Shroads 2012]
- medicine (cis and/or trans isomers of 2,4-dioxohept-2-enoic acid might be diagnostic for human deficiency of maleylacetoacetate isomerase); Homo sapiens [Fernandez-Canon 1998]
- medicine (dichloroacetate, a degradation product of chloral hydrate, is further metabolized by glutathione transferase zeta 1, and inhibits its own metabolism through depletion/inactivation of GSTZ1/MAAI with repeated exposure, resulting in lower plasma clearance of the drug and the accumulation of the urinary biomarker maleylacetone. The amount of dichloroacetate produced from clinically relevant doses of chloral hydrate, although insufficient to alter dichloroacetate kinetics, is sufficient to inhibit MAAI and tyrosine catabolism); Homo sapiens [Shroads 2015]

Names used:
- glutathione transferase zeta 1, EC 2.5.1.18, bifunctional enzyme; Homo sapiens [Shroads 2015]
- AtGSTZ1; Arabidopsis thaliana [Dixon 2006]
- AtMAAI; Arabidopsis thaliana [Dixon 2006]
- glutathione S-transferase Zeta 1-1; Homo sapiens [Board 2003]
- glutathione S-transferase zeta-class 1; Arabidopsis thaliana [Dixon 2006]
- glutathione S-transferase zeta/maleylacetoacetate isomerase; Mus musculus [Qiang 2006]
- glutathione transferase zeta; Mus musculus [Lim 2004]
- glutathione transferase zeta 1/maleylacetoacetate isomerase; Homo sapiens [Shroads 2012]
- Gstz1; Homo sapiens [Zolfaghari 2017, Shroads 2015]
- GSTZ1-1; Homo sapiens, Mus musculus [Board 2003, Lim 2004]
- GSTz1/MAAI; Homo sapiens [Shroads 2012]
- GSTzeta/MAAI; Mus musculus [Qiang 2006]
- MAAI; Aspergillus nidulans, Homo sapiens, Arabidopsis thaliana [Fernandez-Canon 1998, Polekhina 2001, Dixon 2006, Shroads 2012, Shroads 2015]
- maleylacetoacetate isomerase; Arabidopsis thaliana, Homo sapiens [Dixon 2006, Shroads 2015]
- maleylacetoacetate isomerase (bifunctional enzyme EC 2.5.1.18, glutathione transferase Zeta, GSTZ1-1); Mus musculus [Theodoratos 2009]

References:
[Seltzer 1972] Seltzer, S. cis-trans Isomerization (1972), The Enzymes, 3rd Ed. (Boyer, P. D. , ed. ), 6, 381-406.
[Hagedorn 1985] Hagedorn, S.R.; Chapman, P.J. Glutathione-independent maleylacetoacetate isomerase in gram-positive bacteria (1985), J. Bacteriol., 163, 803-805.
[Feliu 1984] Feliu, A.L.; Smith, K.J.; Seltzer, S. Unique, one-step, double isomerization (2E,4Z<-->2Z,4E) of 6-oxo-2,4-heptadienoic acid catalyzed by maleylacetone cis-trans isomerase (1984), J. Am. Chem. Soc., 106, 3046-3047.
[Lin 1981] Lin, M.; Seltzer, S. Maleylacetone cis-trans isomerase: formation of an N-ethylmaleimide-labeled enzyme only during the slow phase of the biphasic inhibition reaction (1981), FEBS Lett., 124, 169-172.
[Seltzer 1979] Seltzer, S.; Lin, M. Maleylacetone cis-trans-Isomerase. Mechanism of the interaction of coenzyme glutathione and substrate maleylacetone in the presence and absence of enzyme (1979), J. Am. Chem. Soc., 101, 3091-3097.
[Morrison 1976] Morrison, W.S.; Wong, G.; Seltzer, S. Maleylacetone cis-trans-isomerase: affinity chromatography on glutathione-bound Sepharose. Two-substrate-binding sequence from inhibition patterns (1976), Biochemistry, 15, 4228-4233.
[Seltzer 1973] Seltzer, S. Purification and properties of maleylacetone cis-trans isomerase from Vibrio 01 (1973), J. Biol. Chem., 248, 215-222.
[Whitlow 1972] Whitlow, K.J.; D'Iorio, A.; Mavrides, C. Regulation of the enzymes of tyrosine catabolism in Tetrahymena pyriformis (1972), Biochim. Biophys. Acta, 264, 440-449.
[Lack 1961] Lack, L. Enzymic cis-trans isomerization of maleylpyruvic acid (1961), J. Biol. Chem., 236, 2835-2840.
[Fernandez-Canon 1998] Fernandez-Canon, J.M.; Penalva, M.A. Characterization of a fungal maleylacetoacetate isomerase gene and identification of its human homologue (1998), J. Biol. Chem., 273, 329-337.
[Seltzer 1988] Seltzer, S.; Hane, J. Maleylacetate cis-trans isomerase: one-step double cis-trans isomerization of monomethyl muconate and the enzyme's probable role in benzene metabolism (1988), Bioorg. Chem., 16, 394-407.
[Angaw-Duguma 1992] Angaw-Duguma, L.; Marecek, J.; Seltzer, S. The synthesis and enzyme-catalyzed one-step cis-trans double isomerization of monomethyl 5-oxo-1,3-hexadien-1-ylphosphonate, an analogue of maleylacetone (1992), Bioorg. Chem., 20, 213-222.
[Seltzer 1989] Seltzer, S. Maleylacetoacetate cis-trans isomerase (1989), Coenzymes and cofactors, Glutathione, Chem. Biochem. Med. Aspects Pt. A (Dolphin D, Poulson R, Avromonic O, eds. ) John Wiley & Sons, New York, 3, 733-751.
[Lee 1989] Lee, H.E.; Seltzer, S. cis-beta-Acetylacrylate is a substrate for maleylacetoacetate cis-trans isomerase. Mechanistic implications (1989), Biochem. Int., 18, 91-97.
[Board 2003] Board, P.G.; Taylor, M.C.; Coggan, M.; Parker, M.W.; Lantum, H.B.; Anders, M.W. Clarification of the role of key active site residues of glutathione transferase zeta/maleylacetoacetate isomerase by a new spectrophotometric technique (2003), Biochem. J., 374, 731-737.
[Polekhina 2001] Polekhina, G.; Board, P.G.; Blackburn, A.C.; Parker, M.W. Crystal structure of maleylacetoacetate isomerase/glutathione transferase zeta reveals the molecular basis for its remarkable catalytic promiscuity (2001), Biochemistry, 40, 1567-1576.
[Lim 2004] Lim, C.E.; Matthaei, K.I.; Blackburn, A.C.; Davis, R.P.; Dahlstrom, J.E.; Koina, M.E.; Anders, M.W.; Board, P.G. Mice deficient in glutathione transferase zeta/maleylacetoacetate isomerase exhibit a range of pathological changes and elevated expression of alpha, mu, and pi class glutathione transferases (2004), Am. J. Pathol., 165, 679-693.
[Qiang 2006] Qiang, L.; Farmer, S.R. C/EBPalpha-dependent induction of glutathione S-transferase zeta/maleylacetoacetate isomerase (GSTzeta/MAAI) expression during the differentiation of mouse fibroblasts into adipocytes (2006), Biochem. Biophys. Res. Commun., 340, 845-851.
[Dixon 2006] Dixon, D.P.; Edwards, R. Enzymes of tyrosine catabolism in Arabidopsis thaliana (2006), Plant Sci., 171, 360-366.
[Theodoratos 2009] Theodoratos, A.; Tu, W.J.; Cappello, J.; Blackburn, A.C.; Matthaei, K.; Board, P.G. Phenylalanine-induced leucopenia in genetic and dichloroacetic acid generated deficiency of glutathione transferase Zeta (2009), Biochem. Pharmacol., 77, 1358-1363.
[Shroads 2012] Shroads, A.L.; Langaee, T.; Coats, B.S.; Kurtz, T.L.; Bullock, J.R.; Weithorn, D.; Gong, Y.; Wagner, D.A.; Ostrov, D.A.; Johnson, J.A.; Stacpoole, P.W. Human polymorphisms in the glutathione transferase zeta 1/maleylacetoacetate isomerase gene influence the toxicokinetics of dichloroacetate (2012), J. Clin. Pharmacol., 52, 837-849.
[Boone 2014] Boone, C.; Zhong, G.; Smeltz, M.; James, M.; McKenna, R. Preliminary X-ray crystallographic analysis of glutathione transferase zeta 1 (GSTZ1a-1a) (2014), Acta Crystallogr. Sect. F, 70, 187-189 .
[Zolfaghari 2017] Zolfaghari, N. Competitive rational inhibitor design to 4-maleylaceto-acetate isomerase (2017), Bioinformation, 13, 140-143 .
[Shroads 2015] Shroads, A.L.; Coats, B.S.; Langaee, T.; Shuster, J.J.; Stacpoole, P.W. Chloral hydrate, through biotransformation to dichloroacetate, inhibits maleylacetoacetate isomerase and tyrosine catabolism in humans (2015), Drug Metab. Pers. Ther., 30, 49-55 .